10,11-Epoxy-3-geranylgeranylindole (cpd31167) in ModelSEED biochemistry

formula C28H39NO, charge 0, mass 405.3032; SMILES CC(C)=CCC[C@]1(C)O[C@H]1CC/C(C)=C/CC/C(C)=C/Cc1c[nH]c2ccccc12; InChIKey QYURLADRFYOWFT-FAHBDJPOSA-N

KEGG C20526; MetaCyc CPD-16737

Formed in:
- NADPH + O2 + H+ + 3-Geranylgeranylindole => H2O + NADP + 10,11-Epoxy-3-geranylgeranylindole (rxn40173)
Consumed in:
- 10,11-Epoxy-3-geranylgeranylindole => Emindole SB (rxn40175)